Operon: yqhV to spoIIIAH operon
Species: Bacillus subtilis 168
Database: SubtiWiki

Genes in order:
1. yqhV (BSU_24440): unknown
2. spoIIIAA (BSU_24430): AAA protease
3. spoIIIAB (BSU_24420): component of a type III secretion system
4. spoIIIAC (BSU_24410): component of a type III secretion system
5. spoIIIAD (BSU_24400): component of a type III secretion system
6. spoIIIAE (BSU_24390): component of a type III secretion system
7. spoIIIAF (BSU_24380): component of a type III secretion system
8. spoIIIAG (BSU_24370): component of a type III secretion system
9. spoIIIAH (BSU_24360): part of the transmembrane channel linking the mother cell and the forespore

Sigma factor: sigE
Repressed by: spoIIID
